Regulator: miR221
Type: microRNA
Organism: Homo sapiens
Identifier: URS0000245997_9606

Targets:
miR221 (microRNA) down-regulates the quantity of MEOX2. PMID 20819939
miR221 (microRNA) represses the expression of ZEB2 by destabilization. PMID 26762731